a ganglioside GD2 (d18:1(4E)) + acetyl-CoA = a ganglioside Ac-O-7-GD2(d18:1(4E)) + CoA
Rhea reaction RHEA:79711

Participants:
- a ganglioside GD2 (d18:1(4E)) [β-GalNAc-(1→4)-[α-Neu5Ac-(2→8)-α-Neu5Ac-(2→3)]-β-Gal-(1→4)-β-Glc-(1↔1')-Cer(2−)]: CHEBI:78542; formula C61H101N4O34R, charge -2; SMILES *C(=O)N[C@@H](CO[C@@H]1O[C@H](CO)[C@@H](O[C@@H]2O[C@H](CO)[C@H](O[C@@H]3O[C@H](CO)[C@H](O)[C@H](O)[C@H]3NC(C)=O)[C@H](O[C@]3(C(=O)[O-])C[C@H](O)[C@@H](NC(C)=O)[C@H]([C@H](O)[C@@H](CO)O[C@]4(C(=O)[O-])C[C@H](O)[C@@H](NC(C)=O)[C@H]([C@H](O)[C@H](O)CO)O4)O3)[C@H]2O)[C@H](O)[C@H]1O)[C@H](O)/C=C/CCCCCCCCCCCCC
- acetyl-CoA [acetyl-CoA(4−)]: CHEBI:57288; formula C23H34N7O17P3S, charge -4; SMILES CC(=O)SCCNC(=O)CCNC(=O)[C@H](O)C(C)(C)COP(=O)([O-])OP(=O)([O-])OC[C@H]1O[C@@H](n2cnc3c(N)ncnc32)[C@H](O)[C@@H]1OP(=O)([O-])[O-]
- a ganglioside Ac-O-7-GD2(d18:1(4E)) [N-acetyl-β-D-galactosaminyl-(1→4)-[α-N-acetyl-7-O-acetylneuraminosyl-(2→8)-α-N-acetylneuraminosyl-(2→3)]-β-D-galactosyl-(1→4)-β-D-glucosyl-(1↔1)-ceramide(d18:1(4E))(2−)]: CHEBI:230524; formula C63H103N4O35R, charge -2; SMILES [2*]C(=O)N[C@@H](CO[C@@H]1O[C@H](CO)[C@@H](O[C@@H]2O[C@H](CO)[C@H](O[C@@H]3O[C@H](CO)[C@H](O)[C@H](O)[C@H]3NC(C)=O)[C@H](O[C@]3(C(=O)[O-])C[C@H](O)[C@@H](NC(C)=O)[C@H]([C@H](O)[C@@H](CO)O[C@]4(C(=O)[O-])C[C@H](O)[C@@H](NC(C)=O)[C@H]([C@H](OC(C)=O)[C@H](O)CO)O4)O3)[C@H]2O)[C@H](O)[C@H]1O)[C@H](O)/C=C/CCCCCCCCCCCCC
- CoA [coenzyme A(4−)]: CHEBI:57287; formula C21H32N7O16P3S, charge -4; SMILES CC(C)(COP(=O)([O-])OP(=O)([O-])OC[C@H]1O[C@@H](n2cnc3c(N)ncnc32)[C@H](O)[C@@H]1OP(=O)([O-])[O-])[C@@H](O)C(=O)NCCC(=O)NCCS
Reaction SMILES (left to right): *C(=O)N[C@@H](CO[C@@H]1O[C@H](CO)[C@@H](O[C@@H]2O[C@H](CO)[C@H](O[C@@H]3O[C@H](CO)[C@H](O)[C@H](O)[C@H]3NC(C)=O)[C@H](O[C@]3(C(=O)[O-])C[C@H](O)[C@@H](NC(C)=O)[C@]([H])([C@H](O)[C@@H](CO)O[C@]4(C(=O)[O-])C[C@H](O)[C@@H](NC(C)=O)[C@]([H])([C@H](O)[C@H](O)CO)O4)O3)[C@H]2O)[C@H](O)[C@H]1O)[C@H](O)/C=C/CCCCCCCCCCCCC.CC(=O)SCCNC(=O)CCNC(=O)[C@H](O)C(C)(C)COP(=O)([O-])OP(=O)([O-])OC[C@H]1O[C@@H](N2C=NC3=C2N=CN=C3N)[C@H](O)[C@@H]1OP(=O)([O-])[O-]>>[2*]C(=O)N[C@@H](CO[C@@H]1O[C@H](CO)[C@@H](O[C@@H]2O[C@H](CO)[C@H](O[C@@H]3O[C@H](CO)[C@H](O)[C@H](O)[C@H]3NC(C)=O)[C@H](O[C@]3(C(=O)[O-])C[C@H](O)[C@@H](NC(C)=O)[C@]([H])([C@H](O)[C@@H](CO)O[C@]4(C(=O)[O-])C[C@H](O)[C@@H](NC(C)=O)[C@]([H])([C@H](OC(C)=O)[C@H](O)CO)O4)O3)[C@H]2O)[C@H](O)[C@H]1O)[C@H](O)/C=C/CCCCCCCCCCCCC.CC(C)(COP(=O)([O-])OP(=O)([O-])OC[C@H]1O[C@@H](N2C=NC3=C2N=CN=C3N)[C@H](O)[C@@H]1OP(=O)([O-])[O-])[C@@H](O)C(=O)NCCC(=O)NCCS
Status: preliminary, chemically balanced.
Comment: child reaction of RHEA:79639, where the sphingoid base is represented by sphingosine (d18:1(4E)) which is the most prevalent sphingoid base in human
Specific form of: a ganglioside GD2 + acetyl-CoA = a ganglioside Ac-O-7-GD2 + CoA (RHEA:79639)

Literature: PMID:34208013, PMID:37238697
